thioredoxin reductase 

Organism: Saccharomyces cerevisiae S288C

Subunits
thioredoxin reductase 1 (TRR1, UniProt P29509), EC 1.8.1.9. Acts on thioredoxins 1 and 2.
thioredoxin reductase 2 (TRR2, UniProt P38816), EC 1.8.1.9. Acts on mitochondrial thioredoxin 3. Implicated in the defense against oxidative stress.

Reactions catalysed
NADPH + Hydrogen Ion +  Methylselenic acid => methylselenol + NADP + Water